Reaction: 5-phospho-alpha-D-ribose 1-diphosphate (MNXM1104453) [side 1] = 5-phospho-alpha-D-ribose 1-diphosphate (MNXM1104453) [side 2]
Mass and charge balanced. Transport between compartments.
Compounds:
- 5-phospho-alpha-D-ribose 1-diphosphate (MNXM1104453; chebi:58017), C5H8O14P3, charge -5, SMILES O=P([O-])([O-])OC[C@H]1O[C@H](OP(=O)([O-])OP(=O)([O-])[O-])[C@H](O)[C@@H]1O

The same reaction in each source database:
- BiGG: 5-Phospho-alpha-D-ribose 1-diphosphate [model boundary] = 5-Phospho-alpha-D-ribose 1-diphosphate [extracellular]
- BiGG: 5-Phospho-alpha-D-ribose 1-diphosphate [mitochondrion] = 5-Phospho-alpha-D-ribose 1-diphosphate [cytosol]
- ModelSEED: PRPP [inside] = PRPP [outside]

Names: Exchange of 5-O-phosphonato-alpha-D-ribofuranosyl diphosphate(5-); PRPP reversible transport mitochondrial; Transport of 5-phospho-alpha-D-ribose 1-diphosphate, mitochondrial; PRPP reversible transport; Transport of 5-phospho-alpha-D-ribose 1-diphosphate; U145; TR_met1071_c_p; TR_met1071_c_x

Source identifiers: BiGG EX_prpp_e, BiGG PRPPtm, ModelSEED rxn09719, ModelSEED rxn32011, ModelSEED rxn32012
MetaNetX MNXR188706
